A drug

Properties:
* Formula: C6H4ClNO4
* Exact mass: 188.9829
* Mol weight: 189.55

Efficacy:
* Antifungal

Class:
* Antifungal
* DG01555  5-Nitrofuran antifungal

Name of this drug: Nifurmerone (USAN/INN)
KEGG drug D05163

Classification:
* Drug groups > Antifungal > DG01555  5-Nitrofuran antifungal

Comment:
* 5-Nitrofuran derivative

Cross-references:
* CAS: 5579-95-3
* PubChem: 47206887
* LigandBox: D05163
* NIKKAJI: J8.004G
